EC 1.14.19.63: pseudobaptigenin synthase

Reaction catalysed:
- calycosin + reduced [NADPH--hemoprotein reductase] + O2 = pseudobaptigenin + oxidized [NADPH--hemoprotein reductase] + 2 H2O + H(+)
- pratensein + reduced [NADPH--hemoprotein reductase] + O2 = 5-hydroxypseudobaptigenin + oxidized [NADPH--hemoprotein reductase] + 2 H2O + H(+)
Comments:
- A cytochrome P450 (heme-thiolate) enzyme catalyzing an oxidative reaction that does not incorporate oxygen into the product.
- Catalyzes a step in the biosynthesis of (-)-maackiain, the main pterocarpan phytoalexin in chickpea (Cicer arietinum).
- Formerly EC 1.14.21.8.
Class: Oxidoreductases (EC 1.-.-.-) > Acting on paired donors, with incorporation or reduction of molecular oxygen. The oxygen incorporated need not be derived from O2 (EC 1.14.-.-) > With oxidation of a pair of donors resulting in the reduction of molecular oxygen to two molecules of water (EC 1.14.19.-)
Rhea reactions: calycosin + reduced [NADPH--hemoprotein reductase] + O2 = pseudobaptigenin + oxidized [NADPH--hemoprotein reductase] + 2 H2O + H(+) (RHEA:28238); pratensein + reduced [NADPH--hemoprotein reductase] + O2 = 5-hydroxypseudobaptigenin + oxidized [NADPH--hemoprotein reductase] + 2 H2O + H(+) (RHEA:28242)
